PI3K/Akt/mTOR signaling pathway
The phosphatidylinositol 3-kinase/Akt/mTOR signaling network as a therapeutic target in acute myelogenous leukemia patients. Alberto M. Martelli, et al. Oncotarget. 2010 Jun;1(2):89-103. PMC2911128, Fig. 1

The PI3K/Akt/mTOR signaling pathway. GPCRs, RTKs, and Ras activate PI3K. PI3K generates PtdIns (3,4,5)P3 from PtdIns (4,5)P2. PtdIns (3,4,5)P3 attracts to the plasma membrane PDK1 which phosphorylates Akt on Thr308. Full Akt activation requires Ser473 phosphorylation which is effected by mTORC2. Most of the Akt substrates are inactivated by phosphorylation. Active Akt inhibits TSC2 activity through direct phosphorylation. TSC2 is a GAP that functions in association with TSC1 to inactivate the small G protein Rheb. Akt-driven TSC1/TSC2 complex inactivation allows Rheb to accumulate in a GTP-bound state. Rheb-GTP then activates the protein kinase activity of mTORC1. mTORC1 targets p70S6K and 4E-BP1 which are critical for translation. 4E-BP1 phosphorylation by mTORC1 results in the release of eIF4E, while p70S6K phosphorylates ribosomal S6 protein. The TSC1/2 complex is required to activate also mTORC2. However, other signaling cascades impinge on mTORC1, including GSK3β, the Ras/Raf/MEK/ERK1/2/p90RSKpathway, and the LKB1/AMPK network which is sensitive to the ADP/ATP ratio. Arrows indicate activating events, whereas perpendicular lines indicate inhibitory events.

Text mining of the figure suggests these Homo sapiens genes: MDM2, BAD, MTOR, DEPTOR, RHEB, EIF4E
